INE2 (Homo sapiens): relations recorded in Comparative Toxicogenomics Database

INE2 is affected by aflatoxin B1 [PMID 30157460]; benzo[a]pyrene [PMID 27901495]; paracetamol [PMID 29067470]; triclosan [PMID 30510588].